Reaction: 1,2-dihydronaphthalene-1,2-diol dehydrogenase
KEGG reaction R07015

## Equation
1,2-Dihydronaphthalene-1,2-diol + NADP+ <=> Naphthalene-1,2-diol + NADPH + H+

## Compounds
  NADPH (C00005, C21H30N7O17P3)
  NADP+ (C00006, C21H29N7O17P3)
  H+ (C00080, H)
  Naphthalene-1,2-diol (C03012, C10H8O2)
  1,2-Dihydronaphthalene-1,2-diol (C06205, C10H10O2)

## Substrate-product pairs
  NADPH / NADP+ (RC00001)
  Naphthalene-1,2-diol / 1,2-Dihydronaphthalene-1,2-diol (RC00891)

## Pathways
  Metabolism of xenobiotics by cytochrome P450 (map00980)

## Enzymes
  trans-1,2-dihydrobenzene-1,2-diol dehydrogenase (EC 1.3.1.20)

## Orthologs
  dihydrodiol dehydrogenase / D-xylose 1-dehydrogenase (NADP) (DHDH, K00078): human DHDH
  20alpha/3alpha-hydroxysteroid dehydrogenase / dihydrodiol dehydrogenase (AKR1C1, K00212): human AKR1C1
